GPR78
Organism: Homo sapiens
Protein name: G protein-coupled receptor 78

Ligands in cell-cell communication lists:
- (-)-Morphine: listed by MetaLinksDB; metabolite binding; score 382
- 2-Arachidonyl Glycerol ether: listed by MetaLinksDB; metabolite binding; score 205
- Acetaldehyde: listed by MetaLinksDB; metabolite binding; score 322
- Adenosine: listed by MetaLinksDB; metabolite binding; score 237
- Alfentanil: listed by MetaLinksDB; metabolite binding; score 273
- Amitriptyline: listed by MetaLinksDB; metabolite binding; score 286
- Amoxapine: listed by MetaLinksDB; metabolite binding; score 214
- Amphetamine: listed by MetaLinksDB; metabolite binding; score 275
- Anandamide: listed by MetaLinksDB; metabolite binding; score 211
- Carvedilol: listed by MetaLinksDB; metabolite binding; score 274
- Chlorpromazine: listed by MetaLinksDB; metabolite binding; score 267
- Ciprofloxacin: listed by MetaLinksDB; metabolite binding; score 282
- Clenbuterol: listed by MetaLinksDB; metabolite binding; score 276
- Cyclohexylamine: listed by MetaLinksDB; metabolite binding; score 307
- D-Mannose: listed by MetaLinksDB; metabolite binding; score 322
- Desipramine: listed by MetaLinksDB; metabolite binding; score 280
- Dopamine: listed by MetaLinksDB; metabolite binding; score 274
- Glycine: listed by MetaLinksDB; metabolite binding; score 283
- Histamine: listed by MetaLinksDB; metabolite binding; score 374; metabolite activation
- Norepinephrine: listed by MetaLinksDB; metabolite binding; score 249
- Nortriptyline: listed by MetaLinksDB; metabolite binding; score 286
- Oxymetazoline: listed by MetaLinksDB; metabolite binding; score 270
- PA(16:0/16:0): listed by MetaLinksDB; metabolite binding; score 322
- PE(16:0/16:0): listed by MetaLinksDB; metabolite binding; score 322
- Palmitic acid: listed by MetaLinksDB; metabolite binding; score 467; metabolite activation
- Polyoxyethylene 40 monostearate: listed by MetaLinksDB; metabolite binding; score 287
- Prazosin: listed by MetaLinksDB; metabolite binding; score 366
- Prostaglandin E1: listed by MetaLinksDB; metabolite binding; score 271
- Prostaglandin E2: listed by MetaLinksDB; metabolite binding; score 309
- Retinal: listed by MetaLinksDB; metabolite binding; score 322
- Serotonin: listed by MetaLinksDB; metabolite binding; score 310
- Tamsulosin: listed by MetaLinksDB; metabolite binding; score 325
- Thioproperazine: listed by MetaLinksDB; metabolite binding; score 275
- Thymidine: listed by MetaLinksDB; metabolite binding; score 205
- Trazodone: listed by MetaLinksDB; metabolite binding; score 209
- Trehalose: listed by MetaLinksDB; metabolite binding; score 322
- Valsartan: listed by MetaLinksDB; metabolite binding; score 417; metabolite activation
- beta-Ionone: listed by MetaLinksDB; metabolite binding; score 322